Relations of Homo sapiens SSH3 in Comparative Toxicogenomics Database, through Pathway Commons
This database curates links between chemicals and genes. Its gene-to-gene pairs are inferred by rule, often only because both genes are linked to the same chemical, so the cited papers may not show a direct effect.

SSH3 has its expression controlled by INS [PMID 28628672].
SSH3 is affected by 17beta-estradiol [PMID 22574217]; 2,2',4,4'-Tetrabromodiphenyl ether [PMID 31675489]; 2,4-dibromophenyl 2,4,6-tribromophenyl ether [PMID 31675489]; 3,3',5,5'-tetrabromobisphenol A [PMID 31675489]; 3-isobutyl-1-methyl-7H-xanthine [PMID 28628672]; 5-aza-2'-deoxycytidine [PMID 23300844]; N(alpha)-methyl-L-tryptophan [PMID 31054353]; acrylamide [PMID 28959563, 32763439]; all-trans-retinoic acid [PMID 23724009]; benzo[a]pyrene [PMID 27901495]; bisphenol A [PMID 31675489]; bisphenol F [PMID 28628672]; butanal [PMID 26079696]; cisplatin [PMID 23300844, 27392435]; decabromodiphenyl ether [PMID 31675489]; dexamethasone [PMID 28628672]; doxorubicin [PMID 16404146]; gold molecular entity [PMID 34973136]; indometacin [PMID 28628672]; methylarsonous acid [PMID 24625837]; ozone [PMID 35430440]; paracetamol [PMID 29067470, 33387578]; silicon dioxide [PMID 25895662]; sunitinib [PMID 31533062]; temozolomide [PMID 31758290].
SSH3 is affected by triclosan [PMID 30510588]; valproic acid [PMID 25979313, 29154799].